Candidate Homo sapiens genes, from OCR of the figure and alias matching: PNCK, TRAF6, MMP2

Caption: The regulatory roles of lncRNAs in TAM by regulating classic signaling pathway. LncRNA CamK-A motivates Ca2+-dependent NF-κB in oxygen deficiency situation, which lead to increase inflammation cytokines and macrophages recruitment, resulting tumorigenesis ultimately. TAM-derived exosomes inhibit the migration of tumor through miR-146b-5p/TRAF6/NF‑κB/MMP2 signaling pathway. However, two lncRNAs from EOC exosome can reverse this suppression. NF-κB, nuclear factor-κB. PNCK, pregnancy upregulated non-ubiquitously expressed CaM kinase. TRAF6, tumor necrosis factor receptor-associated factor 6. MMP2, matrix metalloproteinase2.
Paper: The emerging role of long non-coding RNAs in tumor-associated macrophages. Dafei Han, et al. J Cancer. 2019;10(26):6738-6746. PMC6856883, F3
Pathway figure: The regulatory roles of lncRNAs in TAM by regulating classic signaling pathway
